# Aprotinin Drug Metabolism (SMP0128084)

Organism: Homo sapiens
Category: Metabolic

## Compounds and other labels in the diagram
Amino acids; Protein